# hsa-miR-8061

Organism: Mus musculus
Source: miRTarBase
Content: experimentally tested microRNA to target interactions; genes are those of the organism named

Weak evidence from HITS-CLIP聽, PMID 24038734 (1):
Anxa4
